EC 2.7.7.82: CMP-N,N'-diacetyllegionaminic acid synthase (BRENDA)
MetaCyc pathways: CMP-legionaminate biosynthesis I; CMP-legionaminate biosynthesis II

Glaze, P.A.; Watson, D.C.; Young, N.M.; Tanner, M.E. Biosynthesis of CMP-N,N-diacetyllegionaminic acid from UDP-N,N-diacetylbacillosamine in Legionella pneumophila (2008), Biochemistry, 47, 3272-3282.
Organisms: Legionella pneumophila, Legionella pneumophila ATCC 33152D
Substrates and products: CTP + N,N'-diacetyllegionaminic acid -> CMP-N,N'-diacetyllegionaminic acid + diphosphate [Legionella pneumophila, Legionella pneumophila ATCC 33152D]
Cloning: His-tagged protein expressed in Escherichia coli BL21(DE3) [Legionella pneumophila]
Purification: immobilized metal ion affinity chromatography (Ni2+) [Legionella pneumophila]
Names used: CMP-N,N'-diacetyllegionaminic acid synthetase [Legionella pneumophila]; neuA [Legionella pneumophila]

Schoenhofen, I.; Vinogradov, E.; Whitfield, D.; Brisson, J.; Logan, S. The CMP-legionaminic acid pathway in Campylobacter: Biosynthesis involving novel GDP-linked precursors (2009), Glycobiology, 19, 715-725.
Organisms: Campylobacter jejuni, Campylobacter jejuni 11168
Substrates and products: CTP + N,N'-diacetyllegionaminic acid -> CMP-N,N'-diacetyllegionaminic acid + diphosphate [Campylobacter jejuni, Campylobacter jejuni 11168]
Subunits: x * about 30000, His-tagged protein, SDS-PAGE [Campylobacter jejuni]
Cloning: His-tagged protein expressed in Escherichia coli [Campylobacter jejuni]
Purification: immobilized metal ion affinity chromatography (Ni2+) [Campylobacter jejuni]
Names used: CMP-legionaminic acid synthetase [Campylobacter jejuni]; legF [Campylobacter jejuni]